# PRICKLE2
Organism: Homo sapiens
Identifier: Q7Z3G6
Protein name: Prickle-like protein 2

Regulation collected from pathway and interaction resources:
- AR (Androgen receptor) regulates transcription of PRICKLE2 [HTRIdb; PMID 20610535]
- ESR1 (Estrogen receptor) regulates transcription of PRICKLE2 [HTRIdb, PAZAR, ReMap, DoRothEA confidence B; PMID 18414489]
- FOXA1 (Hepatocyte nuclear factor 3-alpha) regulates transcription of PRICKLE2 [PAZAR, ReMap, DoRothEA confidence B; PMID 21572391]

Intercellular roles and location: intracellular